Cers4, ceramide synthase 4 (Mus musculus)
=========================================

Lipid-related gene in the LIPID MAPS Proteome Database (LMP001672). Gene ID 67260. UniProt Q9D6J1.

Synonyms: 2900019C14Rik; Lass4; Trh1
Alternate names: ceramide synthase 4; TRAM homolog 1; longevity assurance homolog 4; LAG1 homolog, ceramide synthase 4; LAG1 longevity assurance homolog 4; translocating chain-associating membrane protein homolog 1
Map Location: 8 8 A1.2
Function: May be either a bona fide (dihydro)ceramide synthase or a modulator of its activity. When overexpressed in cells is involved in the production of sphingolipids containing different fatty acid donors (N-linked stearoyl- (C18) or arachidoyl- (C20) ceramides) in a fumonisin B1-independent manner. {ECO:0000269 PubMed:12912983}.
Similarity: Contains 1 homeobox DNA-binding domain. {ECO:0000255 PROSITE-ProRule:PRU00108}.
Similarity: Contains 1 TLC (TRAM/LAG1/CLN8) domain. {ECO:0000255 PROSITE-ProRule:PRU00205}.
Subcellular Location: Nucleus membrane {ECO:0000255 PROSITE- ProRule:PRU00108}; Multi-pass membrane protein {ECO:0000305}. Endoplasmic reticulum membrane {ECO:0000269 PubMed:12912983}; Multi-pass membrane protein {ECO:0000269 PubMed:12912983}.
Tissue Specificity: Ubiquitously expressed, with highest levels in skin. {ECO:0000269 PubMed:12912983, ECO:0000269 PubMed:15823095}.
KEGG pathways: Sphingolipid metabolism
BioCyc pathways: ceramide biosynthesis
GO function: DNA binding (IEA); sphingosine N-acyltransferase activity (IDA)
GO process: ceramide biosynthetic process (IDA); sphingolipid biosynthetic process (IDA)
GO component: endoplasmic reticulum (IDA); integral component of membrane (IEA); nucleus (IEA)
Domains: Homeobox domain; Homeodomain-like; Longevity assurance, LAG1/LAC1; TRAM/LAG1/CLN8 homology domain